Glycine biosynthesis in Corynebacterium efficiens (strain DSM 44549 / YS-314 / AJ 12310 / JCM 11189 / NBRC 100395)

Class: Amino-acid biosynthesis

Sub-pathway: glycine from L-serine
Step 1 of 1: Serine hydroxymethyltransferase, gene glyA (CE1058), UniProt Q8FQR1, EC 2.1.2.1
  (6R)-5,10-methylene-5,6,7,8-tetrahydrofolate + glycine + H2O = (6S)-5,6,7,8-tetrahydrofolate + L-serine [RHEA:15481]
  Cofactors: pyridoxal 5'-phosphate
  Location: Cytoplasm
  Evidence for the pathway: by sequence model
